EML3 (echinoderm microtubule associated protein like 3)
Signalling relations curated in SPIKE. Organism: Homo sapiens.

- Interacts with: YWHAG (Y2H) [PMID 15324660, 17145710]; NEK6 (Y2H) [PMID 17145710, 17353931]; YWHAQ (IP) [PMID 17353931]